Complex: Cyclin-dependent protein kinase-activating kinase complex
Organism: Homo sapiens
Complex Portal accession: CPX-578
Also called: CDK-activating kinase complex; CAK complex
Assembly: Heterotrimer

Cyclin-dependent kinase (CDK) activation minimally depends on two events: binding to a cyclin and phosphorylation of a conserved Thr residue in the activation (T) loop. CAK activates the cyclin-associated kinases CDK1 (P06493), CDK2 (P24941), CDK4 (P11802) and CDK6 Q00534) by threonine phosphorylation, thus regulating cell cycle progression. CAK activity is itself regulated throughout the cell cycle by T-loop phosphorylation of CDK7 on Thr-170. Phosphorylation of Ser-164 during mitosis inactivates the enzyme. In the transcription cycle, CAK serine phosphorylates the carboxyl-terminal domain (CTD) of RNA polymerase II (POLR2A, P24928) and other proteins, as part of the general transcription factor TFIIH. Phosphorylation of POLR2A in complex with DNA promotes transcription initiation by triggering dissociation from DNA. CAK also phosphorylates CDK9 (P-TEFb, P50750), which releases POLR2A from the promoter and and enables elongation of the transcripts.

Properties: MAT1 substantially extends the interaction interface between CDK7 and cyclin H, promoting the extended conformation of the CDK7 T-loop within the CAK complex, which probably contributes to CAK activation.

Gene Ontology: cyclin-dependent protein kinase activity (GO:0097472); ATP binding (GO:0005524); regulation of G1/S transition of mitotic cell cycle (GO:2000045); cyclin-dependent protein kinase holoenzyme complex (GO:0000307)

Components:
1. CDK7 (Cyclin-dependent kinase 7, UniProt P50613), 1 copy
2. CCNH (Cyclin-H, UniProt P51946), 1 copy
3. MNAT1 (CDK-activating kinase assembly factor MAT1, UniProt P51948), 1 copy

EC: 2.7.11.22, 2.7.11.23
Rhea reactions: Rhea 10216, Rhea 17989, Rhea 46608
Reactome: R-HSA-69221
PDB structures: 6XBZ, 6xd3, 8p76, 8p70, 8p72, 8plz, 7b5q, 8p73, 8p74, 7b5o, 8p79, 8p6x, 8p77, 8p6v, 8p78, 8p6w, 8p6z, 8p71, 8orm
EMDB maps: EMD-22123, EMD-22131, EMD-17513, EMD-17514, EMD-17512, EMD-17520, EMD-17518, 8p75, EMD-17517, EMD-17754, EMD-12042, EMD-17516, EMD-17519, EMD-17511, EMD-17522, EMD-17510, EMD-17508, EMD-17521, EMD-17509, EMD-17515, EMD-17129
ChEMBL targets: CHEMBL3038473, CHEMBL3430895
Evidence: physical interaction evidence used in manual assertion (ECO:0000353); intact:EBI-1245996
References: PMID 32855301, PMID 8p6y, PMID 38480681